MNXR114134: L-rhamnopyranose 1-epimerase

Reaction: alpha-L-rhamnose = beta-L-rhamnose
Mass and charge balanced.
EC numbers: 5.1.3.-; 5.1.3.32 (L-rhamnose mutarotase)

The same reaction in each source database:
- KEGG R10819 (L-rhamnopyranose 1-epimerase): alpha-L-Rhamnose <=> beta-L-Rhamnose
- MetaCyc RXN0-5306: alpha-L-rhamnopyranose => beta-L-rhamnopyranose
- Rhea 25584: alpha-L-rhamnose = beta-L-rhamnose
- ModelSEED rxn26307 (RXN0-5306.c): alpha-L-Rhamnose = beta-L-Rhamnose
